MNXR145403: B-galactosidase

Reaction: lactose (MNXM1104432) + H2O (WATER) = D-glucose (MNXM1364061) + D-Galactose (MNXM1364488)
Mass and charge balanced.
EC numbers: 3.2.1.108 (lactase); 3.2.1.23 (beta-galactosidase)

The same reaction in each source database:
- BiGG LACZ (B-galactosidase): D-Galactose + D-Glucose = H2O H2O + Lactose C12H22O11
- BiGG LACZe (B-galactosidase, extracellular): D-Galactose + D-Glucose = H2O H2O + Lactose C12H22O11
- BiGG LACZly (B-galactosidase,lysosomal): D-Galactose + D-Glucose = H2O H2O + Lactose C12H22O11
- BiGG LACZpp (B-galactosidase): D-Galactose + D-Glucose = H2O H2O + Lactose C12H22O11
